Organism: Homo sapiens
Source: OmniPath curated transcription factor targets

Targets, with the resources that list them (1):
- RPL3 (ribosomal protein L3): TRRUST; PMID 21705779

Transcription factor: KHSRP (KH-type splicing regulatory protein)
